Text mining of the figure suggests these Homo sapiens genes: TSC2, MTOR, IGF1, IGF1R

Caption: Molecular effects of metformin in cancer cells. Metformin directly inhibits complex I of the electron transport chain in the mitochondria resulting in decreased ATP/AMP ratio and activation of AMPK. AMPK activation inhibits mTOR and activates P53 to impact subsequent cellular processes. Metformin also inhibits mTOR in an AMPK-independent manner, through Rag GTPases and REDD1. Reduced insulin availability through metformin’s systemic effects indirectly modulates the proliferative pathway, PI3K/AKT. AMP: Adenosine Monophosphate; AMPK: AMP-Activated Protein Kinase; ATP: Adenosine Triphosphate; IGF: Insulin-like Growth Factors; IGF-R: Insulin-like Growth Factor Receptor; mTOR: Mammalian Target of Rapamycin; OTC: Organic Cation Transporter; PI3K: Phosphoinositide 3-kinase; REDD1: Regulated in Development and DNA damage responses 1; SLC: Solute Carrier Transporter; TSC2: Tuberous Sclerosis Complex 2. Created in BioRender.
Paper: Metformin and Cancer, an Ambiguanidous Relationship. Sarah J. Skuli, et al. Pharmaceuticals (Basel). 2022 May;15(5):626. PMC9144507, F2
Pathway figure: Metformin and Cancer, an Ambiguanidous Relationship
